Caption: LncRNAs influence cancer progression by binding to metabolic enzymes and regulating their activity. Enzymes within the same metabolic pathway can interact with lncRNA scaffolds. In addition, lncRNAs can modulate various protein modifications by enhancing the efficiency of protein modifications such as phosphorylation, ubiquitination, and SUMOylation. Through these activities, lncRNAs serve as fine-tuning regulators of key PTMs that influence cancer progression
Paper: Long noncoding RNAs regulating enzymatic reactions in cancer. Chang Hoon Shin, et al. Exp Mol Med. 2025 Aug;57(8). PMC12411633, F1
Pathway figure: LncRNAs serve as regulators that fine-tune metabolic reprogramming and PTMs
